One subsystem of Recon3D flux-consistent model, a genome-scale metabolic model of Homo sapiens, version 3.01: 185 reactions and 57 genes (part 1 of 2).

- Proton + Nicotinamide Adenine Dinucleotide Phosphate - Reduced + 7Alpha-Hydroxycholest-4-En-3-One -> Nicotinamide Adenine Dinucleotide Phosphate + 7Alpha-Hydroxy-5Beta-Cholestan-3-One in the cytosol. Aldo-Keto Reductase Family 1, Member D1 (Delta 4-3-Ketosteroid-5-Beta-Reductase) (EC 1.3.99.6), encoded by AKR1D1. refs: uniprot, KEGG DW Russell bile acid synthesis review paper (see human recon journal citations) NJ
- Proton + Nicotinamide Adenine Dinucleotide - Reduced + 7Alpha-Hydroxy-5Beta-Cholestan-3-One -> Nicotinamide Adenine Dinucleotide + 5Beta-Cholestane-3Alpha,7Alpha-Diol in the cytosol. Aldo-Keto Reductase Family 1, Member C4 (Chlordecone Reductase (EC 1.1.1.50), encoded by AKR1C4.
- Nicotinamide Adenine Dinucleotide Phosphate + 5Beta-Cholestane-3Alpha,7Alpha-Diol <-> Proton + Nicotinamide Adenine Dinucleotide Phosphate - Reduced + 7Alpha-Hydroxy-5Beta-Cholestan-3-One in the cytosol. 3Alpha, 7Alpha-Dihydroxy-5Beta-Cholestane:NADP+ Oxidoreductase (B-Specific) (EC 1.1.1.50), encoded by AKR1C4. PMID 1554355, 1591235, 3459552.
- Oxygen + Proton + Nicotinamide Adenine Dinucleotide Phosphate - Reduced + 5Beta-Cholestane-3Alpha,7Alpha-Diol -> Water + Nicotinamide Adenine Dinucleotide Phosphate + 5Beta-Cholestane-3Alpha,7Alpha,27-Triol in the cytosol. RE1826 (EC 1.1.1.1), no gene assigned. PMID 11454857.
- Nicotinamide Adenine Dinucleotide + 5Beta-Cholestane-3Alpha,7Alpha,27-Triol <-> Proton + Nicotinamide Adenine Dinucleotide - Reduced + 3Alpha,7Alpha-Dihydroxy-5Beta-Cholestan-26-Al in the cytosol. RE1804 (EC 1.5.3.11), no gene assigned. PMID 9660774.
- Water + Nicotinamide Adenine Dinucleotide + 3Alpha,7Alpha-Dihydroxy-5Beta-Cholestan-26-Al <-> 2 Proton + Nicotinamide Adenine Dinucleotide - Reduced + 3Alpha,7Alpha-Dihydroxy-5Beta-Cholestanate in the cytosol. 3Alpha, 7Alpha-Dihydroxy-5Beta-Cholestan-26-Al:NAD+ Oxidoreductase Bile Acid Biosynthesis (EC 1.2.1.3), encoded by ALDH3A2 or ALDH2 or ALDH1B1 or ALDH9A1 or ALDH7A1. PMID 11182138, 8155713, 9538213.
- Water + Nicotinamide Adenine Dinucleotide Phosphate + 3Alpha,7Alpha-Dihydroxy-5Beta-Cholestan-26-Al <-> 2 Proton + Nicotinamide Adenine Dinucleotide Phosphate - Reduced + 3Alpha,7Alpha-Dihydroxy-5Beta-Cholestanate in the cytosol. RE1807 (EC 5.3.3.8), no gene assigned. PMID 9660774.
- Adenosine Triphosphate + Coenzyme A + 3Alpha,7Alpha-Dihydroxy-5Beta-Cholestanate -> Adenosine Monophosphate + Diphosphate + 3Alpha,7Alpha-Dihydroxy-5Beta-Cholestanoyl Coenzyme A in the cytosol. Activation of Bile Acid, 3A, 7A-Dihydroxycoprostanic Acid, no gene assigned. PMID 7818501. Bile acid conjugates are formed by the reaction of bile acid- CoA thioesters with glycine or taurine in a reaction catalysed by a cytoplasmic N-acyltransferase, a well-characterized enzyme specific for bile acids [6,7]. The formation of the bile acid-CoA thioesters is the rate-limiting step in conjugation [8] and occurs in an ATP/Mg2+-dependent reaction.
- Oxygen + Coenzyme A + 3Alpha,7Alpha-Dihydroxy-5Beta-Cholestanoyl Coenzyme A -> Water + Propanoyl Coenzyme A + Chenodeoxycholoyl Coenzyme A in the cytosol. Propionyl Coenzyme A C2-Trimethyltridecanoyltransferase (EC 2.3.1.154), no gene assigned. PMID 10706581.
- Glycine + Chenodeoxycholoyl Coenzyme A <-> Coenzyme A + Glycochenodeoxycholate in the cytosol. Glycine N-Choloyltransferase (EC 2.3.1.85), encoded by BAAT. PMID 12810727, 6884990.
- 3'-Phosphoadenylyl Sulfate + Glycochenodeoxycholate -> Proton + Adenosine 3,5-Bismonophosphate + Glycochenodeoxycholic acid 3-sulfate in the cytosol. Glycochenodeoxycholic acid sulfotransferase (EC 2.8.2.14), encoded by SULT2A1. PMID 16949895, 19131563, 25210150. Sulfotransferase-2A1 catalyzes the formation of bile acid sulfates (BA-sulfates) for conjugated and unconjugated bile acids. Bile acid sulfation occurs mainly in the liver but is also detected in the small intestine.
- Water + Chenodeoxycholoyl Coenzyme A -> Proton + Coenzyme A + Chenodeoxycholate in the cytosol. Palmitoyl Coenzyme A Hydrolase (EC 3.1.2.2), encoded by ACOT6 or ACOT1 or BAAT. PMID 10817395, 10944470, 11454857, 11673457. IT - fixed proton
- Adenosine Triphosphate + Coenzyme A + Chenodeoxycholate -> Adenosine Monophosphate + Diphosphate + Chenodeoxycholoyl Coenzyme A in the cytosol. Chenodeoxycholate:Coa Ligase (AMP-Forming) Bile Acid Biosynthesis (EC 6.2.1.7), encoded by SLC27A5. PMID 10749848, 10884298, 15026425, 438652, 6173037.
- Taurine + Chenodeoxycholoyl Coenzyme A <-> Coenzyme A + Taurochenodeoxycholate in the cytosol. Bile Acid-CoA:Amino Acid N-Acyltransferase (EC 2.3.1.65), encoded by BAAT. PMID 11980911. IT - removed 4 h[c] from compEHMN reaction as they were not necessary
- Oxygen + Nicotinamide Adenine Dinucleotide Phosphate - Reduced + Taurochenodeoxycholate -> Water + Nicotinamide Adenine Dinucleotide Phosphate + Taurohyocholic acid; N-(3alpha,6alpha,7alpha-Trihydroxy-5beta-cholan-24-oyl)taurine in the cytosol. Taurochenodeoxycholic acid 6alpha-hydroxylase (EC 1.14.13.97), encoded by CYP3A4. PMID 10216279, 17263554. CYP3A4 is active in the 6alpha-hydroxylation of chenodeoxycholic acid, taurochenodeoxycholic acid, and lithocholic acid in human liver. CYP3A4 is also expressed in the small and large intestine. AH
- 3'-Phosphoadenylyl Sulfate + Taurochenodeoxycholate -> Proton + Adenosine 3,5-Bismonophosphate + Taurochenodeoxycholic acid 3-sulfate in the cytosol. Taurochenodeoxycholic acid sulfotransferase (EC 2.8.2.14), encoded by SULT2A1. PMID 16949895, 19131563, 25210150. Sulfotransferase-2A1 catalyzes the formation of bile acid sulfates (BA-sulfates) for conjugated and unconjugated bile acids. Bile acid sulfation occurs mainly in the liver but is also detected in the small intestine.
- Oxygen + Proton + Nicotinamide Adenine Dinucleotide Phosphate - Reduced + Chenodeoxycholate -> 2 Water + Nicotinamide Adenine Dinucleotide Phosphate + 7-Ketolithocholate in the cytosol. Formation of 7-Ketolithocholate, no gene assigned. PMID 11344576, 6631218. Although cholic acid, chenodeoxycholic acid, and deoxycholic acid are the predominent bile acids in human bile (1), small amounts of other bile acids including ursodeoxycholic acid are frequently detected (2). This bile acid is the 7-beta-epimer of chenodeoxycholic acid (Fig. 1) and under normal conditions represents less than 1% of the total biliary bile acids. This report describes the changes in biliary bile acid composition in seven individuals treated with chenodeoxycholic acid for 4 months. Increased amounts of a new bile acid were detected. This bile acid was identified as ursodeoxychol
- Proton + Nicotinamide Adenine Dinucleotide Phosphate - Reduced + 7-Ketolithocholate -> Nicotinamide Adenine Dinucleotide Phosphate + Ursodeoxycholate in the cytosol. Formation of Ursodeoxycholate, no gene assigned. PMID 11344576, 6631218. Although cholic acid, chenodeoxycholic acid, and deoxycholic acid are the predominent bile acids in human bile (1), small amounts of other bile acids including ursodeoxycholic acid are frequently detected (2). This bile acid is the 7-beta-epimer of chenodeoxycholic acid (Fig. 1) and under normal conditions represents less than 1% of the total biliary bile acids. This report describes the changes in biliary bile acid composition in seven individuals treated with chenodeoxycholic acid for 4 months. Increased amounts of a new bile acid were detected. This bile acid was identified as ursodeoxychol
- Adenosine Triphosphate + Coenzyme A + Ursodeoxycholate -> Adenosine Monophosphate + Diphosphate + Ursodeoxycholyl Coenzyme A in the cytosol. Formation of Ursodeoxycholyl Coa, no gene assigned. PMID 11344576, 6631218. Although cholic acid, chenodeoxycholic acid, and deoxycholic acid are the predominent bile acids in human bile (1), small amounts of other bile acids including ursodeoxycholic acid are frequently detected (2). This bile acid is the 7-beta-epimer of chenodeoxycholic acid (Fig. 1) and under normal conditions represents less than 1% of the total biliary bile acids. This report describes the changes in biliary bile acid composition in seven individuals treated with chenodeoxycholic acid for 4 months. Increased amounts of a new bile acid were detected. This bile acid was identified as ursodeoxychol
- Taurine + Ursodeoxycholyl Coenzyme A -> Proton + Coenzyme A + Tauroursodeoxycholate in the cytosol. Formation of Tauroursodeoxycholate, encoded by BAAT. PMID 11344576, 6631218. Although cholic acid, chenodeoxycholic acid, and deoxycholic acid are the predominent bile acids in human bile (1), small amounts of other bile acids including ursodeoxycholic acid are frequently detected (2). This bile acid is the 7-beta-epimer of chenodeoxycholic acid (Fig. 1) and under normal conditions represents less than 1% of the total biliary bile acids. This report describes the changes in biliary bile acid composition in seven individuals treated with chenodeoxycholic acid for 4 months. Increased amounts of a new bile acid were detected. This bile acid was identified as ursodeoxychol
- Water [cytosol] + Adenosine Triphosphate [cytosol] + Tauroursodeoxycholate [cytosol] -> Proton [cytosol] + Adenosine Diphosphate [cytosol] + Orthophosphate [cytosol] + Tauroursodeoxycholate [extracellular space]. Transport of Bile Acid, Tauroursodeoxycholate, Active Transport, encoded by ABCB11 or ABCC3 or ABCC11. PMID 19498215.
- 3'-Phosphoadenylyl Sulfate + Tauroursodeoxycholate -> Proton + Adenosine 3,5-Bismonophosphate + Tauroursodeoxycholic acid 3-sulfate in the cytosol. Tauroursodeoxycholic acid sulfotransferase (EC 2.8.2.14), encoded by SULT2A1. PMID 16949895, 19131563, 25210150. Sulfotransferase-2A1 catalyzes the formation of bile acid sulfates (BA-sulfates) for conjugated and unconjugated bile acids. Bile acid sulfation occurs mainly in the liver but is also detected in the small intestine.
- Glycine + Ursodeoxycholyl Coenzyme A -> Proton + Coenzyme A + Glycoursodeoxycholate in the cytosol. Formation of Glycoursodeoxycholate, encoded by BAAT. PMID 11344576, 6631218. Although cholic acid, chenodeoxycholic acid, and deoxycholic acid are the predominent bile acids in human bile (1), small amounts of other bile acids including ursodeoxycholic acid are frequently detected (2). This bile acid is the 7-beta-epimer of chenodeoxycholic acid (Fig. 1) and under normal conditions represents less than 1% of the total biliary bile acids. This report describes the changes in biliary bile acid composition in seven individuals treated with chenodeoxycholic acid for 4 months. Increased amounts of a new bile acid were detected. This bile acid was identified as ursodeoxychol
- Water [cytosol] + Adenosine Triphosphate [cytosol] + Glycoursodeoxycholate [cytosol] -> Proton [cytosol] + Adenosine Diphosphate [cytosol] + Orthophosphate [cytosol] + Glycoursodeoxycholate [extracellular space]. Transport of Bile Acid, Glycoursodeoxycholate, Active Transport, encoded by ABCB11 or ABCC3 or ABCC11. PMID 19498215.
- 3'-Phosphoadenylyl Sulfate + Glycoursodeoxycholate -> Proton + Adenosine 3,5-Bismonophosphate + Glycoursodeoxycholic acid 3-sulfate in the cytosol. Glycoursodeoxycholic acid sulfotransferase (EC 2.8.2.14), encoded by SULT2A1. PMID 16949895, 19131563, 25210150. Sulfotransferase-2A1 catalyzes the formation of bile acid sulfates (BA-sulfates) for conjugated and unconjugated bile acids. Bile acid sulfation occurs mainly in the liver but is also detected in the small intestine.
- 3'-Phosphoadenylyl Sulfate + Ursodeoxycholate -> Proton + Adenosine 3,5-Bismonophosphate + Ursodeoxycholic acid 3-sulfate in the cytosol. Ursodeoxycholic acid sulfotransferase (EC 2.8.2.14), encoded by SULT2A1. PMID 16949895, 19131563, 25210150. Sulfotransferase-2A1 catalyzes the formation of bile acid sulfates (BA-sulfates) for conjugated and unconjugated bile acids. Bile acid sulfation occurs mainly in the liver but is also detected in the small intestine.
- Oxygen + Proton + Nicotinamide Adenine Dinucleotide Phosphate - Reduced + Chenodeoxycholate -> 2 Water + Nicotinamide Adenine Dinucleotide Phosphate + 3-Dehydrochenodeoxychollyc acid; 7oxo-3alpha-hydroxy-5beta-cholan-24-oic acid in the cytosol. 3-dehydro-chenodehydroxycholic acid formation (EC 1.14.13.97), encoded by CYP3A4. PMID 15708356, 17263554. CYP3A4 converts LCA, DCA, CDCA, and CA into 3-dehydro bile acids.CYP3A4 is also expressed in the small and large intestine. AH
- Uridine-5'-Diphosphate-Glucuronate + Chenodeoxycholate -> Uridine Diphosphate + Chenodeoxycholic acid-24glucuronide, CDCA-24G in the cytosol. UDP-Glucuronosyltransferase (UGT) cytosolic (chenodeoxycholic acid) (EC 2.4.1.17), encoded by UGT1A3 or UGT2A1 or UGT2A3. PMID 17058234, 23756265, 25210150. UDP-glucuronosyltransferase UGT1A3 performs glucuronidation of chenodeoxycholic acid (CDCA) to CDCA-24glucuronide (CDCA-24G) in the liver. UGT2A1 in the sIEC and UGT2A3  in the colonocyte also carry out this reaction. AH
- Uridine-5'-Diphosphate-Glucuronate + Chenodeoxycholate -> Uridine Diphosphate + Chenodeoxycholic acid-3glucuronide, CDCA-3G in the cytosol. UDP-Glucuronosyltransferase (UGT) cytosolic (chenodeoxycholic acid) (EC 2.4.1.17), encoded by UGT2B7 or UGT2A1 or UGT2A3. PMID 17058234, 23756265, 25210150, 16749861, 10529008. Liver microsomes form CDCA-3glucuronide (CDCA-3G) by UGT2B7 (weakly). UGT2A1 in the sIEC and UGT2A3  in the colonocyte also carry out this reaction. AH
- Oxygen + Proton + Nicotinamide Adenine Dinucleotide Phosphate - Reduced + Chenodeoxycholate -> Water + Nicotinamide Adenine Dinucleotide Phosphate + Hyocholic acid; gamma-Muricholate in the cytosol. Chenodeoxycholic acid 6alpha-hydroxylase (EC 1.14.13.97), encoded by CYP3A4. PMID 10216279, 17263554. CYP3A4 is active in the 6alpha-hydroxylation of chenodeoxycholic acid, taurochenodeoxycholic acid, and lithocholic acid in human liver. CYP3A4 is also expressed in the small and large intestine. AH
- Uridine-5'-Diphosphate-Glucuronate + Hyocholic acid; gamma-Muricholate -> Uridine Diphosphate + Hyocholic acid-24glucuronide, HCA-24G in the cytosol. UDP-Glucuronosyltransferase (UGT) cytosolic (hyocholic acid) (EC 2.4.1.17), encoded by UGT2B7 or UGT2A1 or UGT2A3. PMID 10529008, 8244999, 21995321, 23756265. UDP-glucuronosyltransferase UGT2B7 converts hyocholic acid (HCA) to HCA-24glucuronide (HCA-24G). UGT2A1 in the sIEC and UGT2A3  in the colonocyte also carry out this reaction. AH
- Uridine-5'-Diphosphate-Glucuronate + Hyocholic acid; gamma-Muricholate -> Uridine Diphosphate + Hyocholic acid-6glucuronide, HCA-6G in the cytosol. UDP-Glucuronosyltransferase (UGT) cytosolic (hyocholic acid) (EC 2.4.1.17), encoded by UGT2B4 or UGT2B7. PMID 10529008, 8244999, 23756265. UGT2B4 and UGT2B7 perform glucuronide conjugation of hyocholic acid at the 6a-hydroxyl position. UGT2B7 is also expressed in the sIEC. AH
- Water + Propanoyl Coenzyme A <-> Proton + Coenzyme A + Propionate in the cytosol. Palmitoyl Coenzyme A Hydrolase (EC 3.1.2.2), encoded by ACOT6 or ACOT1 or BAAT. PMID 11013297.
- Nicotinamide Adenine Dinucleotide + 5Beta-Cholestane-3Alpha,7Alpha,26-Triol <-> Proton + Nicotinamide Adenine Dinucleotide - Reduced + 3Alpha,7Alpha-Dihydroxy-5Beta-Cholestan-26-Al in the cytosol. Alcohol Dehydrogenase Bile Acid Biosynthesis (EC 1.1.1.1), encoded by (ADH1A and ADH1B and ADH1C) or ADH6 or ADH7 or ADH5 or ADH4. PMID 5487878, 6338006, 6379302.
- Oxygen + Proton + Nicotinamide Adenine Dinucleotide Phosphate - Reduced + 5Beta-Cholestane-3Alpha,7Alpha-Diol -> Water + Nicotinamide Adenine Dinucleotide Phosphate + 5Beta-Cholestane-3Alpha,7Alpha,26-Triol in the cytosol. Cholestanetriol 26-Monooxygenase (EC 1.14.13.15), encoded by CYP27A1. PMID 1708392, 2019602, 9660774.
- Oxygen + Proton + Nicotinamide Adenine Dinucleotide Phosphate - Reduced + Cholesterol -> Water + Nicotinamide Adenine Dinucleotide Phosphate + 25-Hydroxycholesterol in the endoplasmic reticulum. Cholesterol 25-Hydroxylase, encoded by CH25H.
- Oxygen + Proton + Nicotinamide Adenine Dinucleotide Phosphate - Reduced + 25-Hydroxycholesterol -> Water + Nicotinamide Adenine Dinucleotide Phosphate + 7Alpha,25-Dihydroxycholesterol in the endoplasmic reticulum. Oxysterol 7Alpha-Hydroxylase (EC 1.14.13.100), encoded by CYP7B1. NJ - added, substrates by analogy to other xol hydroxylase reactions (NADH in general can be used in place of NADPH)
- Nicotinamide Adenine Dinucleotide Phosphate + 25-Hydroxycholesterol <-> Proton + Nicotinamide Adenine Dinucleotide Phosphate - Reduced + 7Alpha-Hydroxycholest-4-En-3-One in the endoplasmic reticulum. Cholest-5-Ene-3Beta, 7Alpha-Diol:NAD+ 3-Oxidoreductase Bile Acid Biosynthesis (EC 1.1.1.181), encoded by HSD3B7. PMID 12679481.
- Oxygen + Proton + Nicotinamide Adenine Dinucleotide Phosphate - Reduced + 7Alpha-Hydroxycholest-4-En-3-One -> Water + Nicotinamide Adenine Dinucleotide Phosphate + 7Alpha,12Alpha-Dihydroxycholest-4-En-3-One in the endoplasmic reticulum. Sterol 12-Alpha-Hydroxylase (EC 1.14.13.95), encoded by CYP8B1. NJ - added, substrates by analogy to other xol hydroxylase reactions (NADH and NADPH can both be used)
- Water [endoplasmic reticulum] + Adenosine Triphosphate [endoplasmic reticulum] + 7Alpha,12Alpha-Dihydroxycholest-4-En-3-One [endoplasmic reticulum] -> 7Alpha,12Alpha-Dihydroxycholest-4-En-3-One [cytosol] + Adenosine Diphosphate [endoplasmic reticulum] + Proton [endoplasmic reticulum] + Orthophosphate [endoplasmic reticulum]. Active Transport, no gene assigned. PMID 12543708.
- Proton + Nicotinamide Adenine Dinucleotide Phosphate - Reduced + 7Alpha,12Alpha-Dihydroxycholest-4-En-3-One -> Nicotinamide Adenine Dinucleotide Phosphate + 7Alpha,12Alpha-Dihydroxy-5Beta-Cholestan-3-One in the cytosol. Aldo-Keto Reductase Family 1, Member D1 (Delta 4-3-Ketosteroid-5-Beta-Reductase) (EC 1.3.99.6), encoded by AKR1D1. refs: uniprot, KEGG DW Russell bile acid synthesis review paper (see human recon journal citations) NJ
- Proton + Nicotinamide Adenine Dinucleotide - Reduced + 7Alpha,12Alpha-Dihydroxy-5Beta-Cholestan-3-One -> Nicotinamide Adenine Dinucleotide + 5Beta-Cholestane-3Alpha,7Alpha,12Alpha-Triol in the cytosol. Aldo-Keto Reductase Family 1, Member C4 (Chlordecone Reductase (EC 1.1.1.50), encoded by AKR1C4.
- Oxygen + Proton + Nicotinamide Adenine Dinucleotide Phosphate - Reduced + 5Beta-Cholestane-3Alpha,7Alpha,12Alpha-Triol -> Water + Nicotinamide Adenine Dinucleotide Phosphate + 5Beta-Cholestane-3Alpha,7Alpha,12Alpha,26-Tetrol in the cytosol. 5Beta-Cholestane-3Alpha, 7Alpha, 12Alpha-Triol, NADPH:Oxygen Oxidoreductase (26-Hydroxylating) Bile Acid Biosynthesis (EC 1.14.13.15), encoded by CYP27A1. PMID 1591235, 271969, 4026854, 7077149. IT - HepatoNet mapping of HC01455 to dhochoylcoa was wrong, xoltetrol is correct mapping. Therefore, r0742 is identical to P45027A11m and r0741 is cytosol version of P45027A11m
- Nicotinamide Adenine Dinucleotide + 5Beta-Cholestane-3Alpha,7Alpha,12Alpha,26-Tetrol <-> Proton + Nicotinamide Adenine Dinucleotide - Reduced + 3Alpha,7Alpha,12Alpha-Trihydroxy-5Beta-Cholestan-27-Al in the cytosol. RE2625 (EC 1.14.13.67), no gene assigned. PMID 9660774.
- Water + Nicotinamide Adenine Dinucleotide Phosphate + 3Alpha,7Alpha,12Alpha-Trihydroxy-5Beta-Cholestan-27-Al <-> 2 Proton + Nicotinamide Adenine Dinucleotide Phosphate - Reduced + 3Alpha,7Alpha,12Alpha-Trihydroxy-5Beta-Cholestanoate in the cytosol. RE2626, no gene assigned. PMID 9210654, 9660774.
- 2 Proton + Nicotinamide Adenine Dinucleotide - Reduced + 3Alpha,7Alpha,12Alpha-Trihydroxy-5Beta-Cholestanoate <-> Water + Nicotinamide Adenine Dinucleotide + 3Alpha,7Alpha,12Alpha-Trihydroxy-5Beta-Cholestan-27-Al in the cytosol. Aldehyde Dehydrogenase (NAD+) (EC 1.2.1.3), encoded by ALDH9A1 or ALDH3A1. PMID 1591235.
- 5Beta-Cholestane-3Alpha,7Alpha,12Alpha,27,27-Pentaol <-> Water + 3Alpha,7Alpha,12Alpha-Trihydroxy-5Beta-Cholestan-27-Al in the cytosol. RE3252, no gene assigned. PMID 9210654, 9660774.
- Adenosine Triphosphate + Coenzyme A + 3Alpha,7Alpha,12Alpha-Trihydroxy-5Beta-Cholestanoate -> Adenosine Monophosphate + Diphosphate + (25R)-3Alpha,7Alpha,12Alpha-Trihydroxy-5Beta-Cholestan-26-Oyl Coenzyme A in the cytosol. Cholate Coenzyme A Ligase (EC 6.2.1.7), encoded by SLC27A5 or SLC27A2. PMID 10479480, 10749848, 11980911.
- Oxygen + Proton + Nicotinamide Adenine Dinucleotide Phosphate - Reduced + 5Beta-Cholestane-3Alpha,7Alpha,12Alpha,26-Tetrol -> Water + Nicotinamide Adenine Dinucleotide Phosphate + 5Beta-Cholestane-3Alpha,7Alpha,12Alpha,27,27-Pentaol in the cytosol. RE3251, no gene assigned. PMID 9210654, 9660774.
- Nicotinamide Adenine Dinucleotide Phosphate + 5Beta-Cholestane-3Alpha,7Alpha,12Alpha-Triol <-> Proton + Nicotinamide Adenine Dinucleotide Phosphate - Reduced + 7Alpha,12Alpha-Dihydroxy-5Beta-Cholestan-3-One in the cytosol. 3Alpha, 7Alpha, 12Alpha-Trihydroxy-5Beta-Cholestane:NADP+ Oxidoreductase (B-Specific) (EC 1.1.1.50), encoded by AKR1C4. PMID 1591235, 3459552.
- Oxygen + Proton + Nicotinamide Adenine Dinucleotide - Reduced + 7Alpha-Hydroxycholest-4-En-3-One -> Water + Nicotinamide Adenine Dinucleotide + 7Alpha,12Alpha-Dihydroxycholest-4-En-3-One in the endoplasmic reticulum. Sterol 12-Alpha-Hydroxylase (NADH), encoded by CYP8B1. NJ - added, substrates by analogy to other xol hydroxylase reactions (NADH and NADPH can both be used)
- Nicotinamide Adenine Dinucleotide + 20-Hydroxycholesterol <-> Proton + Nicotinamide Adenine Dinucleotide - Reduced + 7Alpha-Hydroxycholest-4-En-3-One in the endoplasmic reticulum. Steroid Delta-Isomerase (EC 5.3.3.1), encoded by HSD3B1 or HSD3B2. PMID 10599696, 11067870, 11454857, 1401999.
- Nicotinamide Adenine Dinucleotide + 27-Hydroxycholesterol <-> Proton + Nicotinamide Adenine Dinucleotide - Reduced + 7Alpha-Hydroxycholest-4-En-3-One in the endoplasmic reticulum. RE2814 (EC 3.5.1.14), no gene assigned.
- Oxygen + Proton + Nicotinamide Adenine Dinucleotide Phosphate - Reduced + 5Beta-Cholestane-3Alpha,7Alpha,12Alpha-Triol -> Water + Nicotinamide Adenine Dinucleotide Phosphate + 5Beta-Cholestane-3Alpha,7Alpha,12Alpha,26-Tetrol in the mitochondrion. 5-Beta-Cholestane-3-Alpha, 7-Alpha, 12-Alpha-Triol 27-Hydroxylase (EC 1.14.13.15), encoded by CYP27A1. from uniprot NJ
- Nicotinamide Adenine Dinucleotide Phosphate + 5Beta-Cholestane-3Alpha,7Alpha,12Alpha,26-Tetrol -> Proton + Nicotinamide Adenine Dinucleotide Phosphate - Reduced + 3Alpha,7Alpha,12Alpha-Trihydroxy-5Beta-Cholestan-26-Al in the mitochondrion. 5-Beta-Cholestane-3-Alpha, 7-Alpha, 12-Alpha-Triol 27-Hydroxylase (EC 1.14.13.15), encoded by CYP27A1. from uniprot Russell - bile acid biosynthesis review paper in human recon citation db NJ
- Oxygen + Nicotinamide Adenine Dinucleotide Phosphate - Reduced + 3Alpha,7Alpha,12Alpha-Trihydroxy-5Beta-Cholestan-26-Al -> Water + Nicotinamide Adenine Dinucleotide Phosphate + 3Alpha,7Alpha,12Alpha-Trihydroxy-5Beta-Cholestanoate in the mitochondrion. 5-Beta-Cholestane-3-Alpha, 7-Alpha, 12-Alpha-Triol 27-Hydroxylase (EC 1.14.13.15), encoded by CYP27A1. from uniprot NJ
- Water + Nicotinamide Adenine Dinucleotide Phosphate + 3Alpha,7Alpha,12Alpha-Trihydroxy-5Beta-Cholestan-27-Al <-> 2 Proton + Nicotinamide Adenine Dinucleotide Phosphate - Reduced + 3Alpha,7Alpha,12Alpha-Trihydroxy-5Beta-Cholestanoate in the mitochondrion. RE2626M, encoded by CYP27A1. PMID 9210654, 9660774.
- 2 Proton + Nicotinamide Adenine Dinucleotide - Reduced + 3Alpha,7Alpha,12Alpha-Trihydroxy-5Beta-Cholestanoate -> Water + Nicotinamide Adenine Dinucleotide + 3Alpha,7Alpha,12Alpha-Trihydroxy-5Beta-Cholestan-27-Al in the mitochondrion. Aldehyde Dehydrogenase (NAD+) (EC 1.2.1.3), encoded by ALDH2 or ALDH1B1 or ALDH7A1. PMID 1591235.
- Nicotinamide Adenine Dinucleotide + 5Beta-Cholestane-3Alpha,7Alpha,12Alpha,26-Tetrol <-> Proton + Nicotinamide Adenine Dinucleotide - Reduced + 3Alpha,7Alpha,12Alpha-Trihydroxy-5Beta-Cholestan-27-Al in the mitochondrion. RE2625M (EC 1.14.13.67), encoded by CYP27A1. PMID 9660774.
- Water + 3Alpha,7Alpha,12Alpha-Trihydroxy-5Beta-Cholestan-27-Al <-> 5Beta-Cholestane-3Alpha,7Alpha,12Alpha,27,27-Pentaol in the mitochondrion. Cholestanetriol 26-Monooxygenase (EC 1.14.13.15), encoded by CYP27A1. PMID 9210654, 9660774.
- Oxygen + Proton + Nicotinamide Adenine Dinucleotide Phosphate - Reduced + 5Beta-Cholestane-3Alpha,7Alpha,12Alpha,26-Tetrol -> Water + Nicotinamide Adenine Dinucleotide Phosphate + 5Beta-Cholestane-3Alpha,7Alpha,12Alpha,27,27-Pentaol in the mitochondrion. RE3251, encoded by CYP27A1. PMID 9210654, 9660774.
- Oxygen + Proton + Nicotinamide Adenine Dinucleotide Phosphate - Reduced + 5Beta-Cholestane-3Alpha,7Alpha-Diol -> Water + Nicotinamide Adenine Dinucleotide Phosphate + 5Beta-Cholestane-3Alpha,7Alpha,26-Triol in the mitochondrion. 5-Beta-Cytochrome P450, Family 27, Subfamily A, Polypeptide 1 (EC 1.14.13.15), encoded by CYP27A1. from uniprot NJ
- Oxygen + Proton + Nicotinamide Adenine Dinucleotide Phosphate - Reduced + 5Beta-Cholestane-3Alpha,7Alpha,26-Triol -> 2 Water + Nicotinamide Adenine Dinucleotide Phosphate + 3Alpha,7Alpha-Dihydroxy-5Beta-Cholestan-26-Al in the mitochondrion. 5-Beta-Cytochrome P450, Family 27, Subfamily A, Polypeptide 1 (EC 1.14.13.15), encoded by CYP27A1. from uniprot NJ
- Oxygen + Nicotinamide Adenine Dinucleotide Phosphate - Reduced + 3Alpha,7Alpha-Dihydroxy-5Beta-Cholestan-26-Al -> Water + Nicotinamide Adenine Dinucleotide Phosphate + 3Alpha,7Alpha-Dihydroxy-5Beta-Cholestanate in the mitochondrion. Cytochrome P450 27 (EC 1.14.13.15), encoded by CYP27A1. from uniprot NJ
- Water + Nicotinamide Adenine Dinucleotide Phosphate + 3Alpha,7Alpha-Dihydroxy-5Beta-Cholestan-26-Al <-> 2 Proton + Nicotinamide Adenine Dinucleotide Phosphate - Reduced + 3Alpha,7Alpha-Dihydroxy-5Beta-Cholestanate in the mitochondrion. RE1807 (EC 1.14.13.67), encoded by CYP27A1. PMID 9660774.
- Nicotinamide Adenine Dinucleotide + 5Beta-Cholestane-3Alpha,7Alpha,26-Triol <-> Proton + Nicotinamide Adenine Dinucleotide - Reduced + 3Alpha,7Alpha-Dihydroxy-5Beta-Cholestan-26-Al in the mitochondrion. RE1804M (EC 1.5.3.11), encoded by CYP27A1. PMID 9660774.
- Nicotinamide Adenine Dinucleotide Phosphate + 5Beta-Cholestane-3Alpha,7Alpha,26-Triol -> Proton + Nicotinamide Adenine Dinucleotide Phosphate - Reduced + 3Alpha,7Alpha-Dihydroxy-5Beta-Cholestan-26-Al in the mitochondrion. Cholestanetriol 26-Monooxygenase (EC 1.14.13.15), encoded by CYP27A1. PMID 1708392, 9660774.
- Oxygen + Proton + Nicotinamide Adenine Dinucleotide Phosphate - Reduced + Cholesterol -> Water + Nicotinamide Adenine Dinucleotide Phosphate + 27-Hydroxycholesterol in the mitochondrion. Cytochrome P450 27 (EC 1.14.99.9), encoded by CYP27A1.
- Nicotinamide Adenine Dinucleotide + 27-Hydroxycholesterol <-> Proton + Nicotinamide Adenine Dinucleotide - Reduced + 7Alpha-Hydroxycholest-4-En-3-One in the mitochondrion. RE2814 (EC 3.5.1.14), no gene assigned.
- Nicotinamide Adenine Dinucleotide + 20-Hydroxycholesterol <-> Proton + Nicotinamide Adenine Dinucleotide - Reduced + 7Alpha-Hydroxycholest-4-En-3-One in the mitochondrion. Steroid Delta-Isomerase (EC 5.3.3.1), encoded by HSD3B1 or HSD3B2. PMID 10599696, 11067870, 11454857, 1401999.
- 2 Nicotinamide Adenine Dinucleotide Phosphate + 5Beta-Cholestane-3Alpha,7Alpha-Diol <-> 2 Proton + 2 Nicotinamide Adenine Dinucleotide Phosphate - Reduced + 7Alpha-Hydroxycholest-4-En-3-One in the mitochondrion. 3Alpha-Hydroxysteroid 3-Dehydrogenase (Si-Specific) (EC 1.1.1.50), no gene assigned. PMID 11454857.
- Oxygen + Proton + Nicotinamide Adenine Dinucleotide Phosphate - Reduced + Cholesterol -> Water + Nicotinamide Adenine Dinucleotide Phosphate + (24S)-24-Hydroxycholesterol in the endoplasmic reticulum. Cytochrome P450, Family 46, Subfamily A, Polypeptide 1 (EC 1.14.13.98), encoded by CYP46A1.
- Oxygen + Proton + Nicotinamide Adenine Dinucleotide Phosphate - Reduced + (24S)-24-Hydroxycholesterol -> Water + Nicotinamide Adenine Dinucleotide Phosphate + (24S)-7Alpha,24-Dihydroxycholesterol in the endoplasmic reticulum. Oxysterol 7-Alpha-Hydroxylase (EC 1.14.13.15), encoded by CYP39A1. NJ - by analogy/similarity to xol hydrolase reactions (NADPH w/ O2 - NADH also noted to be cofactor if needed)
- Oxygen + Proton + Nicotinamide Adenine Dinucleotide Phosphate - Reduced + Cholesterol -> Water + Nicotinamide Adenine Dinucleotide Phosphate + 20-Hydroxycholesterol in the endoplasmic reticulum. Cytochrome P450, Family 7, Subfamily A, Polypeptide 1 (EC 1.14.13.17), encoded by CYP7A1.
- Nicotinamide Adenine Dinucleotide Phosphate + 20-Hydroxycholesterol -> Proton + Nicotinamide Adenine Dinucleotide Phosphate - Reduced + 7Alpha-Hydroxycholest-4-En-3-One in the endoplasmic reticulum. Hydroxy-Delta-5-Steroid Dehydrogenase, 3 Beta- And Steroid Delta-Isomerase 7 (EC 1.1.1.181), encoded by HSD3B7.
- Coenzyme A + Adenosine Triphosphate + 3Alpha,7Alpha-Dihydroxy-5Beta-Cholestanate -> 3Alpha,7Alpha-Dihydroxy-5Beta-Cholestanoyl Coenzyme A + Adenosine Monophosphate + Diphosphate in the peroxisome. Very-Long-Chain-Fatty-Acid Coenzyme A Ligase (EC 6.2.1.7), encoded by SLC27A2 or SLC27A5. PMID 10479480. from uniprot  and lit - see human recon lit refs divalent cation requirement - unclear which one, reaction inhibited in the presence of EDTA (may just be MgATP or MgATP) - see Kelley and Vessey Biochimica et Biophysica Acta (1994) 1209: 51-55 temporarily will have H+ balance reaction NJ
- 0.5 Oxygen + 3Alpha,7Alpha-Dihydroxy-5Beta-Cholestanoyl Coenzyme A -> 3Alpha,7Alpha-Dihydroxy-5Beta-Cholest-24-Enoyl Coenzyme A + Water in the peroxisome. Alpha-Methylacyl Coenzyme A Racemase (Reductase) (EC 5.1.99.4), encoded by AMACR or AMACR. should be analogous to AMACRp as per KEGG - in this case: reductase not a racemase NJ
- 0.5 Oxygen + Flavin Adenine Dinucleotide Reduced + 3Alpha,7Alpha-Dihydroxy-5Beta-Cholest-24-Enoyl Coenzyme A -> Flavin Adenine Dinucleotide Oxidized + 3Alpha,7Alpha,24-Trihydroxy-5Beta-Cholestanoyl Coenzyme A in the peroxisome. Acyl-Coenzyme A Oxidase 2, Branched Chain (EC 1.3.3.6), encoded by ACOX2. PMID 11181649. noted in uniprot to have FAD as cofactor - further reaction specific lit evidence not found to support or contradict, see Baumgart et al PNAS (1996) 93: 13748-13753 analog as per KEGG added NJ
- 2 Proton + Oxygen + 3Alpha,7Alpha,24-Trihydroxy-5Beta-Cholestanoyl Coenzyme A + 2 Nicotinamide Adenine Dinucleotide Phosphate - Reduced -> 3Alpha,7Alpha-Dihydroxy-5Beta-Cholest-24-Enoyl Coenzyme A + 3 Water + 2 Nicotinamide Adenine Dinucleotide Phosphate in the peroxisome. Hydroxysteroid (17-Beta) Dehydrogenase 4, encoded by HSD17B4. see Russell bile acid synthesis review paper in human recon citation db adamanski et al Steroids (1997) 62:159 notes cofactor NADP/NADPH use
- 8 Coenzyme A + 7 3Alpha,7Alpha-Dihydroxy-5Beta-Cholest-24-Enoyl Coenzyme A + 2 Water + 3 Carbon Dioxide -> 7 Chenodeoxyglycocholoyl Coenzyme A + 8 Propanoyl Coenzyme A in the peroxisome. Peroxisomal Thiolase 2 (EC 2.7.7.4), encoded by SCP2. PMID 1703300. SCP has two transcripts, second isoform specific to peroxisomes, first is specific for cyt and mit need to double check stoichiometry - reaction cofactors (additional coa + release of prop coa) from BM (Roche) Biochemical Pathways version 2 analog added as per KEGG NJ
- Glycine + Chenodeoxyglycocholoyl Coenzyme A -> Coenzyme A + Glycochenodeoxycholate in the peroxisome. Bile Acid Coenzyme A: Amino Acid N-Acyltransferase (EC 2.3.1.65), encoded by BAAT. third version analog added as per KEGG NJ
- 4 Proton + Chenodeoxycholoyl Coenzyme A + Propanoyl Coenzyme A -> Coenzyme A + Water + 3Alpha,7Alpha-Dihydroxy-5Beta-Cholestanoyl Coenzyme A in the peroxisome. Propanoyl Coenzyme A:Acetyl Coenzyme A C-Acyltransferase Bile Acid Biosynthesis (EC 2.3.1.16), encoded by (ACAA2 and HADHB) or (HADHB and ACAA1). PMID 1121274, 12543708, 3746130, 6378901.
- Coenzyme A + Oxygen + 3Alpha,7Alpha-Dihydroxy-5Beta-Cholestanoyl Coenzyme A -> Water + Chenodeoxycholoyl Coenzyme A + Propanoyl Coenzyme A in the peroxisome. Propionyl Coenzyme A C2-Trimethyltridecanoyltransferase (EC 2.3.1.154), encoded by SCP2. PMID 10706581.
- Glycine + Chenodeoxycholoyl Coenzyme A -> Coenzyme A + Glycochenodeoxycholate in the peroxisome. Bile Acid Coenzyme A: Amino Acid N-Acyltransferase (EC 2.3.1.65), encoded by BAAT. fourth version analog added in similarity to BAAT1x, BAAT2x NJ
- Taurine + Chenodeoxycholoyl Coenzyme A <-> Coenzyme A + Taurochenodeoxycholate in the peroxisome. Bile Acid-CoA:Amino Acid N-Acyltransferase (EC 2.3.1.65), encoded by BAAT. PMID 11980911. IT - removed 1 h[c] from compEHMN reaction as they were not necessary
- 3Alpha,7Alpha-Dihydroxy-5Beta-Cholest-24-Enoyl Coenzyme A + Water -> 3Alpha,7Alpha,24-Trihydroxy-5Beta-Cholestanoyl Coenzyme A in the peroxisome. 3Alpha, 7Alpha, 12Alpha-Trihydroxy-5Beta-Cholest-24-Enoyl Coenzyme A Hydratase (EC 4.2.1.107), encoded by HSD17B4. PMID 8902629.
- Adenosine Triphosphate + Coenzyme A + 3Alpha,7Alpha-Dihydroxy-5Beta-Cholestanate -> 3Alpha,7Alpha-Dihydroxy-5Beta-Cholestanoyl Coenzyme A + Adenosine Monophosphate + Diphosphate in the endoplasmic reticulum. Very-Long-Chain-Fatty-Acid Coenzyme A Ligase (EC 6.2.1.7), encoded by SLC27A2 or SLC27A5. from uniprot  and lit - see human recon lit refs divalent cation requirement - unclear which one, reaction inhibited in the presence of EDTA (may just be MgATP or MgATP) - see Kelley and Vessey Biochimica et Biophysica Acta (1994) 1209: 51-55 temporarily will have H+ balance reaction NJ
- Coenzyme A + Adenosine Triphosphate + 3Alpha,7Alpha,12Alpha-Trihydroxy-5Beta-Cholestanoate -> (25R)-3Alpha,7Alpha,12Alpha-Trihydroxy-5Beta-Cholestan-26-Oyl Coenzyme A + Adenosine Monophosphate + Diphosphate in the peroxisome. Very-Long-Chain-Fatty-Acid Coenzyme A Ligase (EC 6.2.1.7), encoded by SLC27A2. from uniprot  and lit - see human recon lit refs divalent cation requirement - unclear which one, reaction inhibited in the presence of EDTA (may just be MgATP or MgATP) - see Kelley and Vessey Biochimica et Biophysica Acta (1994) 1209: 51-55 temporarily will have H+ balance reaction NJ

Subsystem: Bile acid synthesis